FAM181B (Homo sapiens): relations recorded in Comparative Toxicogenomics Database
Pathway Commons computed the links between genes from records about chemicals. Many just mean that two genes share a chemical or a treatment in the cited papers.

FAM181B has its expression controlled by NOG [PMID 27188386]; TGFB1 [PMID 30165855].
FAM181B is affected by 17beta-estradiol [PMID 30165855]; 5-aza-2'-deoxycytidine [PMID 23300844]; N(alpha)-methyl-L-tryptophan [PMID 31054353]; N-methyl-4-phenylpyridinium [PMID 24810058]; aflatoxin B1 [PMID 27153756]; all-trans-retinoic acid [PMID 23724009]; benzo[a]pyrene [PMID 27901495]; cisplatin [PMID 23300844]; dorsomorphin [PMID 27188386]; entinostat [PMID 26272509, 27188386]; iron dichloride [PMID 35984750]; lead(0) [PMID 19921347]; methotrexate [PMID 24449571]; phenylmercury acetate [PMID 26272509, 27188386]; progesterone [PMID 21540246]; rotenone [PMID 29955902]; valproic acid [PMID 23179753, 25979313]; vorinostat [PMID 26272509, 27188386].